SEED subsystem: Beta-Glucoside Metabolism

A scenario is the conversion of a defined substrate into a defined product. Each reaction list is pooled over the scenarios named above it and their alternative paths, so a single conversion may use only some of its reactions.

Scenarios: Arbutin6P to Glucose6P; Cellobiose to Glucose; Salicilin6P to Glucose6P
  H2O + CELB <=> 2 beta-D-Glucose (EC 3.2.1.21)
  Quinol + beta-D-Glucose 6-phosphate => H2O + Arbutin-6P (EC 3.2.1.86)
  beta-D-Glucose 6-phosphate + Saligenin => H2O + Salicin-6P (EC 3.2.1.86)